Pathway: glycolysis
Organism: Mycobacterium sp. (strain JLS)

Class: Carbohydrate degradation

Sub-pathway: D-glyceraldehyde 3-phosphate from glycerone phosphate
Step 1 of 1: Triosephosphate isomerase, gene tpiA (Mjls_2446), UniProt A3PZA3, EC 5.3.1.1
  D-glyceraldehyde 3-phosphate = dihydroxyacetone phosphate [RHEA:18585]
  Location: Cytoplasm
  Evidence for the pathway: by sequence model

Sub-pathway: pyruvate from D-glyceraldehyde 3-phosphate
Step 2 of 5: Phosphoglycerate kinase, gene pgk (Mjls_2445), UniProt A3PZA2, EC 2.7.2.3
  (2R)-3-phosphoglycerate + ATP = (2R)-3-phospho-glyceroyl phosphate + ADP [RHEA:14801]
  Location: Cytoplasm
  Evidence for the pathway: by sequence model
Step 4 of 5: Enolase, gene eno (Mjls_4619), UniProt A3Q5F7, EC 4.2.1.11
  (2R)-2-phosphoglycerate = phosphoenolpyruvate + H2O [RHEA:10164]
  Cofactors: Mg(2+)
  Location: Cytoplasm. Secreted. Cell surface
  Function: Catalyzes the reversible conversion of 2-phosphoglycerate (2-PG) into phosphoenolpyruvate (PEP). It is essential for the degradation of carbohydrates via glycolysis.
  Evidence for the pathway: by sequence model
